Text mining of the figure suggests these Homo sapiens genes: MTOR, RHEB, TSC2, GRB2, BCR, SYK, CD19, CD37, RBL2, BAD, MYB

Caption: KEGG pathway of the PI3K-Akt signaling pathway with target genes of our known miRNAs shown in red stars and targets of novel miRNA NC_060925.1:203674252.203674274 shown in blue stars
Paper: Identification and Potential Roles of Human MicroRNAs in Ebola Virus Infection and Disease Pathogenesis. Melvin Mensah-Bonsu, et al. Genes (Basel). 2024 Apr;15(4). PMC11049046, F6
Pathway figure: KEGG pathway of the PI3K-Akt signaling pathway with target genes of our known miRNAs shown in red stars and targets of novel miRNA NC_060925
